Participants:
- 6-O-methyldeacetylisoipecoside [6-O-methyldeacetylisoipecoside(1+)]: CHEBI:229555; formula C26H36NO11, charge 1; SMILES C=C[C@H]1[C@H](O[C@@H]2O[C@H](CO)[C@@H](O)[C@H](O)[C@H]2O)OC=C(C(=O)OC)[C@H]1C[C@@H]1[NH2+]CCc2cc(OC)c(O)cc21
- H2O [water]: CHEBI:15377; formula H2O, charge 0; SMILES O
- 6-O-methyldeacetylisoipecoside aglycone [6-O-methyldeacetylisoipecoside aglycone(1+)]: CHEBI:229556; formula C20H26NO6, charge 1; SMILES C=C[C@H]1[C@H](O)OC=C(C(=O)OC)[C@H]1C[C@@H]1[NH2+]CCc2cc(OC)c(O)cc21
- D-glucose [D-glucopyranose]: CHEBI:4167; formula C6H12O6, charge 0; SMILES OC[C@H]1OC(O)[C@H](O)[C@@H](O)[C@@H]1O
Reaction SMILES (left to right): [H][C@]1(C=C)[C@H](O[C@@H]2O[C@H](CO)[C@@H](O)[C@H](O)[C@H]2O)OC=C(C(=O)OC)[C@@]1([H])C[C@]1([H])[NH2+]CCC2=C1C=C(O)C(OC)=C2.[H]O[H]>>[H][C@]1(C=C)[C@H](O)OC=C(C(=O)OC)[C@@]1([H])C[C@]1([H])[NH2+]CCC2=C1C=C(O)C(OC)=C2.OC[C@H]1OC(O)[C@H](O)[C@@H](O)[C@@H]1O
Status: approved, chemically balanced.

Enzymes curated in Swiss-Prot (1 proteins, 1 organisms):
- Carapichea ipecacuanha (Ipecac) (Callicocca ipecacuanha): GLU1, Ipecoside beta-D-glucosidase IpeGLU1 (B6ZKM3; physiological direction left-to-right; experimental; PMID:18927081)

Literature: PMID:18927081

These participants make up RHEA:78891: 6-O-methyldeacetylisoipecoside + H2O = 6-O-methyldeacetylisoipecoside aglycone + D-glucose
Gene Ontology function: GO:0102413 6-O-methyl-deacetylisoipecoside beta-glucosidase activity
Cross-references: MetaCyc RXN-13791
